chorismate + NH4(+) = 4-amino-4-deoxychorismate + H2O
Rhea reaction RHEA:55684

Left side:
- chorismate [chorismate(2−)]: CHEBI:29748; formula C10H8O6, charge -2; SMILES C=C(O[C@@H]1C=C(C(=O)[O-])C=C[C@H]1O)C(=O)[O-]
- NH4(+) [ammonium]: CHEBI:28938; formula H4N, charge 1; SMILES [NH4+]
Right side:
- 4-amino-4-deoxychorismate [4-amino-4-deoxychorismate(1−)]: CHEBI:58406; formula C10H10NO5, charge -1; SMILES C=C(O[C@@H]1C=C(C(=O)[O-])C=C[C@H]1[NH3+])C(=O)[O-]
- H2O [water]: CHEBI:15377; formula H2O, charge 0; SMILES O
Reaction SMILES (left to right): C=C(O[C@@H]1C=C(C(=O)[O-])C=C[C@H]1O)C(=O)[O-].[H][N+]([H])([H])[H]>>C=C(O[C@@H]1C=C(C(=O)[O-])C=C[C@H]1[NH3+])C(=O)[O-].[H]O[H]
Status: approved, chemically balanced.
Cross-references: EcoCyc RXN-22713; MetaCyc RXN-22713
Comment: RHEA:55684 part of RHEA:11672

Literature: PMID:20851095, PMID:19275258, PMID:2251281, PMID:16605270, PMID:16466344, PMID:14745019, PMID:7592344
